Metformin (part 1 of 4)
Rattus norvegicus, Comparative Toxicogenomics Database, MeSH D008687

Metformin results in increased expression of mRNA:
- Aacs, Abcb4, Abcg5, Abcg8, Ablim3, Acaca, Acat2, Acot2, Acot3, Acsm3, Acta1, Aldh1a1, Angptl4, Angptl8, Aqp7, Arfgap3, Atf5, Atp1a3, Bcl6, Ccdc38, Ccdc77, Ccnb2, Cd63, Creb3l2, Creld2, Crot, Cyp2c12, Cyp8b1, Ddhd1, Dlat, Dmbt1, Ech1, Eci1, Entpd7, Fabp7, Fasn, Ficd, G0s2, G6pd, Gimd1, Gmppb, Golph3l, Golph3l-ps1, Gpam, Gpd1l2, Gpihbp1, Gprin3, H3c15, Herpud1, Hmgcr, Hsc70-ps1, Hsc70-ps2, Hsph1, Hyou1, Idi1, Itgb8, Kbtbd12, Leap2, Lss, Magohb, Mcm10, Mettl1, Mgat2, Mid1ip1, Mir1, Mir15b, MIR1969, MIR466F-2, Msmo1, Mvd, Mx2, Nars1, Nop58, Nr1d1, Nupr1, Otub2, P2rx7, Pbsn, Pdk1, Penk, Pfkfb1, Pklr, Plekhb1, Plk2, Plppr1, Ppara, Ppp1r3c, Psat1, Pxmp4, Rbp7, Reg3g, RGD1309362, Rnd3, Rrm2, Sall1, Samt2, Sbk1, Sec23b, Sgk2, Slc22a5, Slc25a47, Slc2a5, Snai2, SNORA17, Srm, Sult2a2, Sult4a1, Tbccd1, Tbx3, Tceal7, Tfrc, Thrsp, Tkfc, Tmod4, Ugt2a3, Xpc, Zbtb16, Zfp354a, Zfp46 (PMID 31324951)
- Aars1, Aldh18a1, Aldoa, Arfgef2, Asns, Atf3, Aurkb, Bax, Bnip3, Cars1, Ccdc90b, Cdk6, Cdkn1a, Cers5, Ctdp1, Cttn, Ddit3, Ddx17, Ddx24, Dgka, Dhx37, Dlgap5, Dnajb9, Dusp5, Eda2r, Eif1, Eif2s2, Eif3c, Elf4, Eno2, Eprs1, Fabp3, Mims1, Fbxo22, Fbxo30, Flvcr2, Gars1, Gbe1, Gclc, Gcnt3, Gdf15, Gphn, Gpnmb, Hspa5, Htatip2, Iars1, Igf2r, Itgb1, Krt19, Lars1, Mafg, Man1a2, Mdm2, Me1, Mmp19, Mtdh, Nampt, Ncapd2, Nin, Ninj1, Nqo1, Pdlim1, Phgdh, Phlda3, Pidd1, Podxl, Polr3f, Ppan, Ppfibp1, Ppp1r15a, Prc1, Prkab2, Pycr1, Rab33a, Rlf, Rnf121, Rrm2b, Rsl1d1, Runx1, Sars1, Sat1, Scamp1, Sdf2l1, Sfn, Slc12a8, Slc16a6, Slc1a4, Slc3a2, Slc6a6, Slc6a9, Slc7a1, Slc7a11, Slc7a5, Spsb1, Sqstm1, Strbp, Taok1, Tfe3, Tiparp, Tnfaip8, Tnfrsf10b, Tnfrsf21, Tp53inp1, Txnrd1, Usp3, Vars1, Vegfb, Wars1, Wwc2, Yars1 (PMID 25596134)
- Abcb1b, Actn1, Ccng1, Gadd45a, Gstp1, Hmox1, Tgfb1 (PMID 19022234)
- Dusp4, Egr1 (PMID 19664596)
- Pparg, Slc2a4 (PMID 20724125)
- Adipor1 (PMID 29991592)
- Cat (PMID 21457706)

Metformin results in decreased expression of mRNA:
- Acmsd, Acnat2, Adh4, Akr1b8-ps2, Alas2, Alox15, Angpt1, Apoa5, Apof, Arrdc3, Asl, Atp1a2, Atp6v0d2, Bmal1, Bpgm, Btg2, Casq1, Ccn2, Cd52, Cd74, Cdc25b, Cish, Cldn3, Cnppd1, Crebrf, Ctdsp2, Cxcl13, Cxcl9, Dcxr, Ddi2, Dmxl2, Dusp1, Emb, Erbb3, Fam149a, Fbxo32, Fmo3, Fos, Foxo3, Gbp1, Gbp1-ps1, Gnmt, Gpr22, Gstm2, Gstm7, Gstt3, Gypa, Hal, Hamp, Hbb-b1, Hbb-bs, Hemgn, Hhex, Hykk, Ifgga4l, Ifitm3, Ifitm3-ps2, Igfbp1, Il33, Inmt, Irf2bp2, Irs2, Junb, Klf9, Klhl33, Lamc2, Lgals5, Lpar3, Lpin2, Lurap1l, Lyst, Mir190a, Mir292, Mir29b2, MIR6364, Mme, Mocos, Ncf1, Nfkbia, Nr4a1, Nr4a2, Nr4a3, Oat, Olr906, Onecut1, Otud1, Pck1, Pdlim3, Per1, Phkg1, Pik3r1, Pltp, Ppm1k, Ptgfr, Rd3l, Rgs2, Rhd, Scd, Sds, Sesn2, Sez6, Sh3bp5, Slc16a10, Slc19a2, Slc22a4, Slc41a3, Slc46a3, Slc4a1, Smagp, Snora30, Snord13, Srebf1, Tanc2, Tcp11l2, Tmem140, Tmem71, Vgll4, Vsnl1, Ypel2, Zfp36, LOC102546572 (PMID 31324951)
- Abcb6, Abcc3, Abhd4, Acsl1, Agrn, Aifm2, Ak3, Ak4, Ambp, Angptl4, Arhgef10, Arl1, Atosa, Bcat2, Bmf, Cacna1d, Ccng2, Cmbl, Cth, Ctsc, Cyp1a1, Cyp1a2, Ddit4, Dnmbp, Dpp9, Dusp22, Efna1, Fam32a, Fech, Fgr, Gclm, Got1, Herc3, Il17rb, Insig2, Keap1, Lmcd1, Ltn1, Msc, Nars1, Nedd9, Nfe2l2, Nmur1, Ntpcr, Orai3, Osgin1, Pank1, Pde8a, Pdia5, Pdk4, Pir, Pnpla6, Ppp4r2, Pygl, Rffl, Rxra, Sertad1, Sesn1, Setx, Siah2, Sik1, Siva1, Slc25a20, Slco2b1, Son, Sorl1, Srd5a3, Sulf2, Taldo1, Tpcn1, Trafd1, Tspan12, Ube2g2, Unkl, Xpc (PMID 25596134)
- Cebpa, Cpt1a, Fabp2, Fbp1, Hnf4a, Myc, Nr1i2, SLCO1A2, Tnf (PMID 19022234)
- Abcb11, Abcg5 (PMID 27765674)
- Hmox1, Nqo1 (PMID 21457706)
- G6pc1 (PMID 19664596)

Metformin affects the expression of mRNA:
- Acly, Cpt1a, Cxcl1, Cyp17a1, Cyp7a1, Elovl6, Gck, Lox, Mfsd2a, Mt1a, Mt1f, Mt2-ps1, Mt2, Noct, Osgin1, Pla2g12a, Pnpla3, Sgk1, Tsku (PMID 31324951)
- Abcb9, Bcar3, Bhlhe40, Brd2, Btg2, Ep400, Fas, Gsr, Iscu, Pdk1, Plin2, Pmepa1, Rnd1, Rnd3, Ro60, Timm17b, Xbp1 (PMID 25596134)

Metformin affects the activity of protein:
- Ahr, Atf4, Hif1a, Nfe2l2, Pparg, Tp53, Xbp1 (PMID 25596134)

Metformin results in increased expression of protein:
- Appl1, Slc2a4 (PMID 29991592)
- Adipoq (PMID 30256492)
- Runx2 (PMID 19594306)
- Sirt1 (PMID 25108154)
- Sirt3 (PMID 30385301)

Metformin results in decreased expression of protein:
- Ccnd2, Ccne1, HSD3B (PMID 16760380)
- Nfe2l2 (PMID 22627169)

Metformin results in increased phosphorylation of protein:
- Acaca, Prkaa1 (PMID 16760380)
- Prkaa2 (PMID 19594306)

Metformin results in increased activity of protein:
- Cat (PMID 22627169)
- Ppara (PMID 29991592)
- Prkaa2 (PMID 18484962)

Metformin results in decreased phosphorylation of protein:
- Mtor (PMID 27363783)
- Rela (PMID 25108154)
- Rps6 (PMID 22492524)

Metformin analog affects the phosphorylation of protein:
- Acaca (PMID 22492524)

Metformin affects the phosphorylation of protein:
- Akt1 (PMID 35199402)

Metformin results in increased cleavage of protein:
- Casp3 (PMID 35199402)

Metformin analog results in decreased phosphorylation of protein:
- Rps6 (PMID 22492524)

Interactions in context:
- Metformin inhibits the reaction [[Dietary Fats co-treated with Sucrose] results in increased activity of ACACA protein] (PMID 39746502)
- Metformin inhibits the reaction [Oleic Acid results in increased expression of ACACA protein] (PMID 39746502)
- Trientine inhibits the reaction [Metformin results in increased phosphorylation of ACACA protein] (PMID 22492524)
- Metformin inhibits the reaction [Chlorpyrifos results in decreased activity of ACHE protein] (PMID 35448458)
- Metformin inhibits the reaction [[Fructose co-treated with Streptozocin] results in increased expression of ACHE protein] (PMID 33823243)
- Metformin inhibits the reaction [Dietary Fats results in increased expression of ACTA2 protein] (PMID 27551045)
- Metformin promotes the reaction [dapagliflozin inhibits the reaction [[Streptozocin co-treated with Fructose] results in increased expression of ACTA2 protein]] (PMID 30551545)
- Metformin inhibits the reaction [Cadmium Chloride results in decreased secretion of ADIPOQ protein] (PMID 38284084)
- Metformin inhibits the reaction [Fructose results in decreased expression of ADIPOQ protein] (PMID 25108154)
- Metformin inhibits the reaction [Palmitic Acid results in decreased expression of ADIPOQ mRNA] (PMID 25108154)
- Metformin inhibits the reaction [Glucose promotes the reaction [Linoleic Acid promotes the reaction [Azoxymethane results in increased expression of AGER protein]]] (PMID 22467055)
- Metformin inhibits the reaction [Linoleic Acid promotes the reaction [Glucose promotes the reaction [Azoxymethane results in increased expression of AGER protein]]] (PMID 22467055)
- Metformin inhibits the reaction [[Streptozocin co-treated with Dietary Fats] results in increased expression of AGER protein] (PMID 36999408)
- Metformin inhibits the reaction [Cadmium Chloride results in increased expression of AGTR1B mRNA] (PMID 38284084)
- Metformin inhibits the reaction [Methamphetamine results in decreased expression of and results in decreased phosphorylation of AKT1 protein] (PMID 30742852)
- Metformin inhibits the reaction [[Streptozocin co-treated with Coconut Oil co-treated with Cholesterol] results in decreased phosphorylation of AKT1 protein] (PMID 31877369)
- Metformin inhibits the reaction [Streptozocin results in increased expression of AKT1 mRNA] (PMID 35414346)
- Metformin inhibits the reaction [Testosterone results in increased phosphorylation of AKT1 protein] (PMID 26492952)
- Metformin inhibits the reaction [[Dietary Fats co-treated with Streptozocin] results in decreased phosphorylation of AKT2 protein] (PMID 27270450)
- Metformin inhibits the reaction [Streptozocin results in increased expression of ALB protein] (PMID 33639173)
- Metformin promotes the reaction [APPL1 protein binds to RAB5A protein] (PMID 29991592)
- Metformin inhibits the reaction [Palmitic Acid results in decreased expression of ARG1 mRNA] (PMID 25108154)
- Metformin inhibits the reaction [Glucose results in increased expression of and affects the localization of ATF6 protein] (PMID 34801538)
- Metformin inhibits the reaction [[Streptozocin co-treated with Dietary Fats co-treated with Fructose] results in increased expression of ATF6 protein] (PMID 34801538)
- Metformin inhibits the reaction [Blood Glucose results in increased expression of ATG5 protein] (PMID 33021114)
- Metformin inhibits the reaction [[Desoxycorticosterone Acetate co-treated with Sodium Chloride, Dietary] results in decreased expression of ATP2A2 protein] (PMID 30290168)
- Metformin inhibits the reaction [Streptozocin results in increased expression of B2M protein] (PMID 33639173)
- [Metformin co-treated with Dietary Fats co-treated with Sucrose] results in increased expression of BAX mRNA (PMID 39986364)
- Metformin inhibits the reaction [Cisplatin results in increased expression of BAX mRNA] (PMID 36800006)
- Metformin inhibits the reaction [Cisplatin results in increased expression of BAX protein] (PMID 36800006)
- Metformin inhibits the reaction [[Dietary Fats co-treated with Sucrose] results in increased expression of BAX protein] (PMID 39986364)
- Metformin inhibits the reaction [Glucose results in increased expression of BAX protein] (PMID 28106847, 30144576)
- Metformin inhibits the reaction [Streptozocin results in increased expression of BAX mRNA] (PMID 35414346)
- Metformin inhibits the reaction [Testosterone results in decreased expression of BAX mRNA] (PMID 26492952)
- [Metformin co-treated with Dietary Fats co-treated with Sucrose] results in decreased expression of BCL2 mRNA (PMID 39986364)
- Metformin inhibits the reaction [Doxorubicin results in decreased expression of BCL2 protein] (PMID 26818447)
- Metformin inhibits the reaction [Glucose results in decreased expression of BCL2 protein] (PMID 28106847, 30144576, 34801538)
- Metformin inhibits the reaction [Streptozocin results in increased expression of BCL2 mRNA] (PMID 35414346)
- Metformin inhibits the reaction [Testosterone results in increased expression of BCL2 mRNA] (PMID 26492952)
- Metformin inhibits the reaction [Streptozocin results in increased expression of BCL2L1 mRNA] (PMID 35414346)
- Metformin inhibits the reaction [Methamphetamine results in decreased expression of BDNF protein] (PMID 30742852)
- Metformin inhibits the reaction [Streptozocin results in increased expression of BDNF mRNA] (PMID 35414346)
- Metformin inhibits the reaction [Blood Glucose results in increased expression of BECN1 protein] (PMID 33021114)
- Metformin inhibits the reaction [Blood Glucose results in increased phosphorylation of BECN1 protein] (PMID 33021114)
- Metformin inhibits the reaction [[Streptozocin co-treated with Dietary Fats co-treated with Fructose] results in increased expression of CANX protein] (PMID 34801538)
- Metformin inhibits the reaction [[Streptozocin co-treated with Dietary Fats] results in increased cleavage of CASP1 protein] (PMID 36999408)
- Metformin inhibits the reaction [Cisplatin results in increased cleavage of CASP3 mRNA] (PMID 36800006)
- Metformin inhibits the reaction [Dietary Fats results in increased expression of and results in increased cleavage of CASP3 protein] (PMID 27551045)
- Metformin inhibits the reaction [Doxorubicin results in increased expression of CASP3 protein] (PMID 26818447)
- Metformin inhibits the reaction [Glucose results in increased activity of CASP3 protein] (PMID 30144576, 34801538)
- Metformin inhibits the reaction [Glucose results in increased expression of and results in increased activity of CASP3 protein] (PMID 28106847)
- Metformin inhibits the reaction [Streptozocin results in increased expression of CASP3 mRNA] (PMID 35414346)
- dapagliflozin promotes the reaction [Metformin inhibits the reaction [[Streptozocin co-treated with Fructose] results in increased expression of CASP7 protein]] (PMID 30551545)
- Metformin inhibits the reaction [[Streptozocin co-treated with Fructose] results in increased expression of CASP7 protein] (PMID 30551545)
- Metformin promotes the reaction [dapagliflozin inhibits the reaction [[Streptozocin co-treated with Fructose] results in increased expression of CASP7 protein]] (PMID 30551545)
- Metformin inhibits the reaction [[Dietary Fats co-treated with Sucrose] results in decreased activity of CAT protein] (PMID 39986364)
- Metformin inhibits the reaction [Doxorubicin results in decreased expression of CAT mRNA] (PMID 22666520)
- Metformin inhibits the reaction [[Fructose co-treated with Streptozocin] results in decreased activity of CAT protein] (PMID 33823243)
- Metformin inhibits the reaction [[Streptozocin co-treated with Dietary Fats] results in decreased expression of CAT protein] (PMID 36999408)
- Metformin inhibits the reaction [Streptozocin results in decreased activity of CAT protein] (PMID 30958922, 35414346, 38602238)
- Metformin inhibits the reaction [Streptozocin results in decreased expression of CAT mRNA] (PMID 21457706, 33639173)
- Metformin inhibits the reaction [Palmitic Acid results in increased expression of CCL2 mRNA] (PMID 25108154)
- Metformin inhibits the reaction [[Streptozocin co-treated with Fructose] results in increased expression of and results in increased secretion of CCL2 protein] (PMID 30551545)
- Metformin inhibits the reaction [Streptozocin results in increased expression of CCL2 mRNA] (PMID 33639173)
- Metformin inhibits the reaction [FSHB protein results in increased expression of CCND2 protein] (PMID 16760380)
- Metformin inhibits the reaction [FSHB protein results in increased expression of CCNE1 protein] (PMID 16760380)
- Metformin inhibits the reaction [Testosterone results in decreased expression of CDKN1A mRNA] (PMID 26492952)
- Metformin inhibits the reaction [Methamphetamine results in decreased expression of and results in decreased phosphorylation of CREB1 protein] (PMID 30742852)
- Metformin inhibits the reaction [Fructose results in increased expression of CRP protein] (PMID 25108154)
- Metformin inhibits the reaction [[Streptozocin co-treated with Fructose] results in increased expression of CST3 protein] (PMID 30551545)
- Metformin promotes the reaction [[Dietary Fats co-treated with Streptozocin] inhibits the reaction [Ovalbumin results in increased expression of CXCL1 protein]] (PMID 36547818)
- Metformin inhibits the reaction [Streptozocin results in increased expression of CXCL8 mRNA] (PMID 33639173)
- Metformin affects the reaction [Dehydroepiandrosterone results in increased expression of CYBA protein] (PMID 27634381)
- Metformin inhibits the reaction [Dehydroepiandrosterone results in increased expression of CYBA mRNA] (PMID 27634381)
- Metformin inhibits the reaction [[Streptozocin co-treated with Dietary Fats] results in increased expression of CYBB protein] (PMID 35085591)
- Metformin inhibits the reaction [Streptozocin results in increased expression of CYCS mRNA] (PMID 35414346)
- Metformin inhibits the reaction [FSHB protein results in increased expression of CYP11A1 protein] (PMID 16760380)
- Metformin inhibits the reaction [Letrozole results in increased expression of CYP17A1 mRNA] (PMID 32298659)
- Metformin inhibits the reaction [FSHB protein results in increased expression of CYP19A1 protein] (PMID 16760380)
- Metformin inhibits the reaction [[Dietary Fats co-treated with Streptozocin] results in decreased expression of CYP7A1 mRNA] (PMID 31100278)
- Metformin inhibits the reaction [[Dietary Fats co-treated with Streptozocin] results in decreased expression of CYP7A1 protein] (PMID 31100278)
- Metformin inhibits the reaction [Glucose results in increased expression of DDIT3 protein] (PMID 34801538)
- Metformin inhibits the reaction [Glucose results in increased expression of DNM1L protein] (PMID 30144576)
- Metformin promotes the reaction [[Dietary Fats co-treated with Streptozocin] inhibits the reaction [Ovalbumin results in decreased expression of DNMT1 mRNA]] (PMID 36547818)
- Metformin promotes the reaction [[Dietary Fats co-treated with Streptozocin] inhibits the reaction [Ovalbumin results in decreased expression of DNMT1 protein]] (PMID 36547818)
- Metformin inhibits the reaction [Fructose results in increased expression of EDN1 protein] (PMID 25108154)
- Metformin inhibits the reaction [Glucose results in increased phosphorylation of EIF2AK3 protein] (PMID 34801538)
- Metformin inhibits the reaction [[Streptozocin co-treated with Dietary Fats co-treated with Fructose] results in increased expression of EIF2AK3 protein] (PMID 34801538)
- Metformin inhibits the reaction [Glucose results in increased phosphorylation of EIF2S1 protein] (PMID 34801538)
- Metformin inhibits the reaction [Glucose results in increased phosphorylation of ERN1 protein] (PMID 34801538)
- Metformin inhibits the reaction [Glucose results in increased expression of ERO1A protein] (PMID 34801538)
- Metformin inhibits the reaction [Testosterone results in increased expression of ESR1 mRNA] (PMID 26492952)
- Metformin inhibits the reaction [Testosterone results in decreased expression of ESR2 mRNA] (PMID 26492952)
- Metformin inhibits the reaction [[Dietary Fats co-treated with Sucrose] results in increased activity of FASN protein] (PMID 39746502)
- Metformin inhibits the reaction [Oleic Acid results in increased expression of FASN protein] (PMID 39746502)
- Metformin inhibits the reaction [Glucose results in increased expression of FIS1 protein] (PMID 30144576)
- Metformin inhibits the reaction [Dietary Fats results in increased expression of FN1 protein] (PMID 27551045)
- Metformin inhibits the reaction [[Dietary Fats co-treated with Streptozocin] affects the localization of FOXO1 protein] (PMID 27270450)
- Metformin inhibits the reaction [FSHB protein results in increased expression of HSD3B protein] (PMID 16760380)
- Metformin inhibits the reaction [FSHB protein results in increased expression of STAR protein] (PMID 16760380)
- Metformin inhibits the reaction [FSHB protein results in increased secretion of Estradiol] (PMID 16760380)
- Metformin inhibits the reaction [FSHB protein results in increased secretion of Progesterone] (PMID 16760380)
- PRKAA1 gene mutant form inhibits the reaction [Metformin inhibits the reaction [FSHB protein results in increased expression of HSD3B protein]] (PMID 16760380)
- PRKAA1 gene mutant form inhibits the reaction [Metformin inhibits the reaction [FSHB protein results in increased expression of STAR protein]] (PMID 16760380)
- PRKAA1 gene mutant form inhibits the reaction [Metformin promotes the reaction [FSHB protein results in increased phosphorylation of PRKAA1 protein]] (PMID 16760380)
- Metformin inhibits the reaction [Glucose results in increased expression of G6PC1 mRNA] (PMID 19576170, 31974165)
- Metformin inhibits the reaction [[Streptozocin co-treated with Dietary Fats] results in decreased expression of GAD1 protein] (PMID 35085591)
- Metformin inhibits the reaction [[Dietary Fats co-treated with Streptozocin] results in increased expression of GCG protein] (PMID 27270450)
- Metformin inhibits the reaction [GCG results in increased abundance of Glucose] (PMID 19002567)
- Metformin inhibits the reaction [Glucose results in decreased expression of GCK mRNA] (PMID 31974165)
- Metformin inhibits the reaction [Cadmium Chloride results in increased secretion of GOT1 protein] (PMID 38284084)
- Metformin inhibits the reaction [Cadmium Chloride results in increased secretion of GPT protein] (PMID 38284084)
- Metformin inhibits the reaction [[Dietary Fats co-treated with Streptozocin] results in increased activity of GPT protein] (PMID 29614383)
- Metformin inhibits the reaction [[Dietary Fats co-treated with Sucrose] results in increased activity of GPT protein] (PMID 39746502)
- Metformin inhibits the reaction [Methamphetamine results in increased expression of and results in increased phosphorylation of GSK3B protein] (PMID 30742852)
- Metformin inhibits the reaction [[Streptozocin co-treated with Coconut Oil co-treated with Cholesterol] results in decreased phosphorylation of GSK3B protein] (PMID 31877369)
- Metformin inhibits the reaction [Methamphetamine results in decreased activity of GSR protein] (PMID 30742852)
- Metformin inhibits the reaction [Streptozocin results in decreased activity of GSR protein] (PMID 35414346)
- Metformin inhibits the reaction [Doxorubicin results in increased expression of GSTA1 mRNA] (PMID 22666520)
- dapagliflozin promotes the reaction [Metformin inhibits the reaction [[Streptozocin co-treated with Fructose] results in increased expression of HAVCR1 protein]] (PMID 30551545)
- Metformin inhibits the reaction [[Streptozocin co-treated with Fructose] results in increased expression of HAVCR1 protein] (PMID 30551545)
- Metformin promotes the reaction [dapagliflozin inhibits the reaction [[Streptozocin co-treated with Fructose] results in increased expression of HAVCR1 protein]] (PMID 30551545)
- Metformin inhibits the reaction [Cadmium Chloride results in decreased expression of HMGCL mRNA] (PMID 38284084)
- Metformin inhibits the reaction [[Dietary Fats co-treated with Sucrose] results in decreased expression of HMOX1 mRNA] (PMID 39986364)
- Metformin inhibits the reaction [Doxorubicin results in increased expression of HMOX1 mRNA] (PMID 22666520)
- Metformin inhibits the reaction [[Streptozocin co-treated with Dietary Fats] results in decreased expression of HMOX1 protein] (PMID 36999408)
- Metformin inhibits the reaction [Streptozocin results in decreased expression of HMOX1 mRNA] (PMID 33639173)
- Metformin inhibits the reaction [Streptozocin results in increased expression of HMOX1 mRNA] (PMID 21457706)
- PRKAA1 gene mutant form inhibits the reaction [Metformin results in decreased expression of HSD3B protein] (PMID 16760380)
- Metformin inhibits the reaction [Glucose results in increased expression of HSPA5 protein] (PMID 34801538)
- Metformin inhibits the reaction [[Streptozocin co-treated with Dietary Fats co-treated with Fructose] results in increased expression of HSPA5 protein] (PMID 34801538)
- Metformin inhibits the reaction [Chlorpyrifos results in increased expression of HTR1A mRNA] (PMID 35448458)
- Metformin inhibits the reaction [Chlorpyrifos results in increased expression of HTR2A mRNA] (PMID 35448458)
- Metformin inhibits the reaction [Fructose results in increased expression of ICAM1 protein modified form] (PMID 25108154)
- Metformin inhibits the reaction [Cadmium Chloride results in decreased expression of IGF1 mRNA] (PMID 38284084)
- Metformin inhibits the reaction [[Streptozocin co-treated with Dietary Fats] results in increased expression of IGF1 protein] (PMID 36999408)
- Metformin inhibits the reaction [Testosterone results in increased expression of IGF1 mRNA] (PMID 26492952)
- Metformin inhibits the reaction [Testosterone results in increased expression of IGF1R mRNA] (PMID 26492952)
- Metformin promotes the reaction [[Dietary Fats co-treated with Streptozocin co-treated with Ovalbumin] results in decreased expression of IGF1R mRNA] (PMID 36547818)
- Metformin promotes the reaction [[Dietary Fats co-treated with Streptozocin co-treated with Ovalbumin] results in decreased expression of IGF1R protein] (PMID 36547818)
- Metformin inhibits the reaction [[Streptozocin co-treated with Dietary Fats] results in decreased expression of IL10 protein] (PMID 35085591)
- Metformin inhibits the reaction [Streptozocin results in decreased expression of IL10 protein] (PMID 33639173)
- Metformin inhibits the reaction [Chlorpyrifos results in increased expression of IL1B protein] (PMID 35448458)
- Metformin inhibits the reaction [Dehydroepiandrosterone results in increased expression of IL1B protein] (PMID 27634381)
- Metformin inhibits the reaction [[Dietary Fats co-treated with Sucrose] results in increased expression of IL1B protein] (PMID 39986364)
- Metformin inhibits the reaction [Dietary Fats results in increased expression of IL1B protein] (PMID 27551045)
- Metformin inhibits the reaction [Methamphetamine results in increased expression of IL1B protein] (PMID 30742852)
- Metformin inhibits the reaction [[Streptozocin co-treated with Dietary Fats] results in increased expression of IL1B protein] (PMID 35085591)
- Metformin inhibits the reaction [Streptozocin results in decreased expression of IL1B protein] (PMID 33639173)
- Metformin inhibits the reaction [Streptozocin results in increased expression of IL1B mRNA] (PMID 33639173)
- Metformin promotes the reaction [[Dietary Fats co-treated with Streptozocin] inhibits the reaction [Ovalbumin results in increased expression of IL1B protein]] (PMID 36547818)
- Metformin inhibits the reaction [Cadmium Chloride results in increased secretion of IL6 protein] (PMID 38284084)
- Metformin inhibits the reaction [Dehydroepiandrosterone results in increased expression of IL6 protein] (PMID 27634381)
- Metformin inhibits the reaction [[Dietary Fats co-treated with Sucrose] results in increased expression of IL6 protein] (PMID 39986364)
- Metformin inhibits the reaction [Fructose results in increased expression of IL6 protein] (PMID 25108154)
- Metformin inhibits the reaction [Isoproterenol results in increased expression of and results in increased secretion of IL6 protein] (PMID 24842192)
- Metformin inhibits the reaction [Isoproterenol results in increased expression of IL6 mRNA] (PMID 24842192)
- Metformin inhibits the reaction [Palmitic Acid results in increased expression of IL6 mRNA] (PMID 25108154)
- Metformin inhibits the reaction [[Streptozocin co-treated with Dietary Fats] results in increased expression of IL6 protein] (PMID 35085591)
- Metformin inhibits the reaction [Streptozocin results in increased expression of IL6 mRNA] (PMID 21457706, 33639173)
